Organism: Homo sapiens

Regulation collected from pathway and interaction resources:
1. NFIA (Nuclear factor 1 A-type) acts on [this gene product] [SPIKE; PMID 15849719]
2. Signalling regulators without a cited paper, each activates [this gene product]: NR1I3 [Wang]
3. AHR (Aryl hydrocarbon receptor) induces transcription of [this gene product] [DoRothEA-A, ExTRI, GEREDB, HTRI, HTRIdb, Pavlidis2021, TRRUST, DoRothEA confidence A; PMID 11043581, 11064004, 15028720, 15664428, 16636061, 17785579, 17959153, 18360687, 18989830, 19022236, 19525444, 20595379, 20705892, 21357676, 8120057, 9783729]
4. HNF1A (Hepatocyte nuclear factor 1-alpha) induces transcription of [this gene product] [ExTRI, TFactS, TRRUST, DoRothEA confidence D; PMID 14599559, 7723729, 9028875]
5. USF1 (Upstream stimulatory factor 1) induces transcription of [this gene product] [DoRothEA-A, GEREDB, HTRI, HTRIdb, RegNetwork, TRED, DoRothEA confidence A; PMID 12663044, 15849719]
6. AHRR (Aryl hydrocarbon receptor repressor) induces transcription of [this gene product] [ExTRI, NTNU.Curated; PMID 19270430]
7. FOS (Protein c-Fos) induces transcription of [this gene product] [ExTRI, GEREDB, TRRUST, DoRothEA confidence D; PMID 12135113]
8. FOSB+JUN complex induces transcription of [this gene product] [ExTRI, GEREDB, TRRUST; PMID 12135113]
9. FOSB+JUNB complex induces transcription of [this gene product] [ExTRI, GEREDB, TRRUST; PMID 12135113]
10. FOSB+JUND complex induces transcription of [this gene product] [ExTRI, GEREDB, TRRUST; PMID 12135113]
11. FOSL1+JUN complex induces transcription of [this gene product] [ExTRI, GEREDB, TRRUST; PMID 12135113]
12. FOSL1+JUNB complex induces transcription of [this gene product] [ExTRI, GEREDB, TRRUST; PMID 12135113]
13. FOSL1+JUND complex induces transcription of [this gene product] [ExTRI, GEREDB, TRRUST; PMID 12135113]
14. FOSL2+JUN complex induces transcription of [this gene product] [ExTRI, GEREDB, TRRUST; PMID 12135113]
15. FOSL2+JUNB complex induces transcription of [this gene product] [ExTRI, GEREDB, TRRUST; PMID 12135113]
16. FOSL2+JUND complex induces transcription of [this gene product] [ExTRI, GEREDB, TRRUST; PMID 12135113]
17. FOS+JUN complex induces transcription of [this gene product] [ExTRI, GEREDB, TRRUST; PMID 12135113]
18. FOS+JUNB complex induces transcription of [this gene product] [ExTRI, GEREDB, TRRUST; PMID 12135113]
19. FOS+JUND complex induces transcription of [this gene product] [ExTRI, GEREDB, TRRUST; PMID 12135113]
20. JUN complex induces transcription of [this gene product] [ExTRI, GEREDB, TRRUST; PMID 12135113]
21. JUN (Transcription factor Jun) induces transcription of [this gene product] [ExTRI, GEREDB, TRRUST, DoRothEA confidence D; PMID 12135113]
22. JUNB complex induces transcription of [this gene product] [ExTRI, GEREDB, TRRUST; PMID 12135113]
23. JUNB+JUND complex induces transcription of [this gene product] [ExTRI, GEREDB, TRRUST; PMID 12135113]
24. JUND complex induces transcription of [this gene product] [ExTRI, GEREDB, TRRUST; PMID 12135113]
25. JUN+JUNB complex induces transcription of [this gene product] [ExTRI, GEREDB, TRRUST; PMID 12135113]
26. JUN+JUND complex induces transcription of [this gene product] [ExTRI, GEREDB, TRRUST; PMID 12135113]
27. NR1H3 (Oxysterols receptor LXR-alpha) induces transcription of [this gene product] [ExTRI, NTNU.Curated; PMID 23041609]
28. USF2 (Upstream stimulatory factor 2) induces transcription of [this gene product] [DoRothEA-A, HTRI, HTRIdb, RegNetwork, TRED, DoRothEA confidence A; PMID 12663044]
29. Transcription factors without a cited paper, each induces transcription of [this gene product]: NFIA [TFactS]
30. Small molecules without a cited paper, each acts on [this gene product]: 104741, 126941, 135398738, 176870, 2123, 2179, 2478, 2578, 2733526, 31703, 3397, 36462, 42611257, 448537, 4493, 457193, 4915, 5426, 5743, 5746, 5865, 6253, 657181, 667490, 9931954 [CancerDrugsDB]
31. Binding partners, no direction known: POR [HINT, HPRD; PMID 15680923, 9398194]

Intercellular roles and location: intracellular, receptor, transmembrane, transmembrane predicted

Target: CYP1A2
Identifier: P05177
Protein name: Cytochrome P450 1A2